A KEGG ortholog group

[Pathways]
* mRNA surveillance pathway (map03015)

[Functional classification]
* KEGG Orthology (KO) > Brite Hierarchies > Protein families: genetic information processing > Messenger RNA biogenesis
* Messenger RNA biogenesis > Eukaryotic type > mRNA processing factors > 3' end processing > Cleavage and polyadenylation specificity factor (CPSF) complex

Name of this ortholog: protein MPE1
KEGG ortholog K15541
Symbol: MPE1

[Genes in model organisms]
* Saccharomyces cerevisiae (budding yeast): MPE1
* Schizosaccharomyces pombe (fission yeast): mpe1

[References]
* Vo LT et al. Mpe1, a zinc knuckle protein, is an essential component of yeast cleavage and polyadenylation factor required for the cleavage and polyadenylation of mRNA. Mol Cell Biol 21:8346-56 (2001) doi:10.1128/MCB.21.24.8346-8356.2001
